Caption: During long-term seed storage, mitochondrial structure is damaged in seeds due to increased ROS levels, oxidative damage to membranes, loss of enzyme activities and reduced activity of the antioxidant system []. We hypothesize that, during seed storage, under the influence of ROS, changes in metabolic activity and respiratory electron transport chain initiate the switch to the alternative respiratory pathway. The switch to ubiquinone-linked AOX for electron transport is regulated by mitochondrial TRX, changes in metabolite concentrations and by transcriptional control. During long-term seed storage, a decrease in the activity of systems regulating the redox state of cells is observed. The level of thiol group-containing proteins, i.e., TRXs and PRXs, mainly decreases [], i.e., proteins that are actively involved in regulating the level of ROS and in modulating redox signaling. The decrease in the activity of TRX and PRX, on the one hand, likely affects the decrease in AOX activity and disrupts the phosphorylating electron transport and energy production needed by the cell to function properly. On the other hand, the decrease in the activity of TRX and PRX will lower the antioxidant defense, increase the ROS level and enhance mitochondrial dysfunction. The sum of all these events accelerates the aging process and reduces seed viability.
Paper: Mitochondrial Peroxiredoxin-IIF (PRXIIF) Activity and Function during Seed Aging. Ewelina A. Klupczyńska, et al. Antioxidants (Basel). 2022 Jul;11(7):1226. PMC9311518, F3
Pathway figure: Mitochondrial Peroxiredoxin-IIF (PRXIIF) Activity and Function during Seed Aging
